Wnt signaling pathway

Organism: multiple species (generic pathway)
Source: PANTHER Pathway P00057

The secreted protein Wnt activates the heptahelical receptor Frizzled on nieghboring cells. Activation of Frizzled causes the recruitment of additional membrane proteins which in turn result in 1) the activation of the protein Dishevelled via phosphorylation and 2) the activation of a heterotrimeric G protein of unknown type. Activation of Dishevelled results in the down-regulation of the Beta-Catenin destruction complex which causes ubiquitination of Beta-Catenin and its ultimate degradation via the proteasome. Inhibition of the Beta-Catenin destruction complex yields a higher cytosolic concentration of Beta-Catenin, which enters the nucleus, binds various transcriptional regulatory molecules including the TCF/LEF class of proteins, and results in the transcription of TCF/LEF target genes. Activation of the heterotrimeric G-protein pathway in turn activates Phospholipase C which in turn catalyzes the catalysis of PI(4,5)P2 into DAG and IP3.
Medline=12356903
Medline=12573432
Website=http://www.biocarta.com/pathfiles/h_wntPathway.asp
Website=http://www.infobiogen.fr/services/chromcancer/Deep/WNTsignPathID20042.html
PMID: 12356903
PMID: 12573432

Steps (the source gives no order; links and order are inferred where one step's product is used by another):

(1) Transport
Wnt [plasma membrane] → Wnt
Where:
  Wnt: family of Homo sapiens WNT10A, WNT9A, WNT5B, WNT8A, WNT1, WNT9B, WNT3, WNT16, WNT7B, FSTL1, WNT7A, WNT6, WNT8B, WNT10B, WNT5A, WNT2, WNT2B, WNT4, WNT3A, WNT11; Anopheles gambiae AGAP009734; Bos taurus WNT1, WNT7A, WNT16, WNT6, WNT2B, WNT2, WNT8A, WNT10A, WNT11, WNT3, WNT5A, WNT9B, WNT8B; Branchiostoma floridae LOC118405399, LOC118427476, LOC118415326, LOC118405857, LOC118430603, LOC118411526; Caenorhabditis briggsae A0AAE9ABW3, A0AAE9DP12, A0AAE9EQL0; Caenorhabditis elegans cwn-2, cwn-1, mom-2, egl-20, lin-44; Canis lupus familiaris WNT10A, WNT11, WNT5A, WNT6, WNT8B, WNT7A; Ciona intestinalis wnt5; Danio rerio wnt8a, wnt4, wnt7bb, wnt3, wnt8b, wnt2, wnt10a, wnt5b, wnt7aa, wnt11, wnt1; Drosophila melanogaster Wnt5, wg, Wnt4, wntD, Wnt2; Gallus gallus WNT7A, WNT7B, WNT4, WNT8C, WNT11, WNT3A, WNT2B, WNT5A; Macaca mulatta WNT16, WNT5B, WNT2, WNT8B, WNT10B, WNT1, WNT8A, WNT9B, WNT7B, WNT7A, WNT3, WNT2B; Monodelphis domestica WNT5A, WNT2B, F6SXE3, F6WHM2, WNT2; Mus musculus Wnt10b, Wnt11, Wnt9a, Wnt3a, Wnt7a, Wnt2, Wnt8a, Wnt16, Wnt2b, Wnt3, Wnt10a, Wnt1, Wnt7b, Wnt8b, Wnt5a, Wnt6, Wnt4, Wnt9b, Wnt5b; Ornithorhynchus anatinus WNT8B, WNT2; Pan troglodytes WNT8B, WNT1, WNT2B, WNT10A, WNT9A, WNT11, WNT10B, WNT2, WNT16, WNT3, WNT3A, WNT8A, WNT5B; Rattus norvegicus Wnt11, Wnt5b, Wnt5a, Wnt7a, Wnt8b, Wnt4, Wnt8a, Wnt2b, Wnt1, Wnt10b, Wnt3, Wnt10a, Wnt9a, Wnt6, Wnt9b, Wnt16, Wnt7b; Xenopus tropicalis wnt3, wnt1, wnt11
Leads to: step 2, step 10

(2) Heterodimer association
Wnt + Frizzled [plasma membrane] → Complex (Wnt/Frizzled) {active} [plasma membrane]
Where:
  Frizzled: family of Homo sapiens FZD4, FZD2, FZD1, FZD7, FZD9, FZD5, FZD8, FZD3, FZD10, FZD6; Anopheles gambiae AGAP010442; Bos taurus FZD10, FZD7, FZD2, FZD5, FZD3, FZD6, FZD1, FZD4; Caenorhabditis briggsae A0AAE9E1X9; Caenorhabditis elegans mom-5, lin-17; Canis lupus familiaris FZD3, FZD9, FZD5, FZD4, FZD6; Danio rerio fzd10, fzd9b, fzd8b, fzd7b, fzd8a, fzd5, fzd7a, fzd2; Drosophila melanogaster fz, fz4, fz3, fz2; Gallus gallus FZD10, FZD4, FZD7, FZD1; Macaca mulatta FZD6, FZD3, FZD4, FZD10; Monodelphis domestica FZD3, FZD8, FZD2, FZD7, F7E9U1; Mus musculus Fzd9, Fzd10, Fzd4, Fzd6, Fzd1, Fzd3, Fzd5, Fzd8, Fzd2, Fzd7; Ornithorhynchus anatinus FZD2, FZD4; Pan troglodytes FZD9, FZD8, FZD7, FZD6, FZD5, FZD2, FZD10, FZD3, FZD4; Rattus norvegicus Fzd9, Fzd8, Fzd4, Fzd2, Fzd7, Fzd6, Fzd5, Fzd1; Xenopus tropicalis fzd4, fzd7
  Complex (Wnt/Frizzled) {active} = complex of Frizzled, Wnt
Leads to: step 3

(3) Heterodimer association
LRP5/6 + Complex (Wnt/Frizzled) {active} → Complex (Frizzled/Wnt/ LRP5/6) {active}
Takes place in: plasma membrane
Where:
  LRP5/6: family of Homo sapiens LRP5, LRP6; Anopheles gambiae AGAP011770; Bos taurus LRP5, LRP6; Canis lupus familiaris LRP5, LRP6; Drosophila melanogaster arr; Macaca mulatta LRP6; Monodelphis domestica LRP6; Mus musculus Lrp5, Lrp6; Ornithorhynchus anatinus LRP6; Pan troglodytes LRP6, LRP5; Rattus norvegicus Lrp6, Lrp5
  Complex (Frizzled/Wnt/ LRP5/6) {active} = complex of Wnt, LRP5/6, Frizzled
Leads to: step 13, step 4

(4) Dissociation
GTP + Complex (G_Beta/Ggamma/ Galpha) → Galpha {active} + GDP + Complex (G_Beta/Ggamma) {active}
Takes place in: plasma membrane
Positive regulators: Complex (Frizzled/Wnt/ LRP5/6) {active}
Where:
  Complex (G_Beta/Ggamma/ Galpha) = complex of GBeta, Ggamma, Galpha
  GBeta: family of Homo sapiens GNB4, GNB3, GNB1, GNB2; Anopheles gambiae 1281667, AGAP005912, 1276580, AGAP005911; Aspergillus nidulans FGSC A4 sfaD; Bos taurus GNB3, GNB4, GNB2, GNB1; Branchiostoma floridae LOC118430472; Caenorhabditis elegans gpb-1; Canis lupus familiaris GNB4, GNB1; Cryptococcus deneoformans JEC21 CND03830; Danio rerio gnb1b, gnb4a, gnb1a; Dictyostelium discoideum gpbA; Dictyostelium purpureum DICPUDRAFT_93216; Drosophila melanogaster Gbeta76C, Gbeta13F; Gallus gallus GNB4; Ixodes scapularis Gbeta13F; Macaca mulatta GNB1, GNB3, GNB4; Monodelphis domestica GNB4, GNB3, GNB1; Mus musculus Gnb3, Gnb1, Gnb4, Gnb2; Neurospora crassa OR74A gnb-1; Ornithorhynchus anatinus GNB1, GNB4; Pan troglodytes GNB2, GNB4, GNB3; Rattus norvegicus Gnb3, Gnb2, Gnb1; Sclerotinia sclerotiorum 1980 UF-70 SS1G_03482
  Ggamma: family of Homo sapiens GNG12, GNG3, GNG10, GNG2, GNG4, GNG13, GNG5, GNG7, GNG8; Anopheles gambiae 1279371; Bos taurus GNG10, GNG13, GNG7, GNG5, GNG2, GNG3, GNG8, GNG4, GNG12; Canis lupus familiaris LOC119877015, GNG13, GNG3, GNG8, A0A8I3PWP4; Danio rerio gng3; Drosophila melanogaster Ggamma30A; Gallus gallus GNG5; Macaca mulatta GNG13, GNG2, GNG4, GNG12, GNG7, GNG5; Monodelphis domestica GNG13, GNG8, GNG3, GNG4, GNG12, A0A5F8GE23; Mus musculus Gng10, Gng12, Gng7, Gng5, Gng4, Gng8, Gng13, Gng3, Gng2; Ornithorhynchus anatinus GNG13, GNG4, GNG2, GNG7, GNG5; Pan troglodytes GNG12, GNG10, GNG3, GNG4, GNG5; Rattus norvegicus Gng3, Gng12, Gng8, Gng5, Gng7; Xenopus tropicalis gng2, gng3
  Galpha: family of Homo sapiens GNA15, GNA14, GNAQ, GNA11; Bos taurus GNAQ, GNA14, GNA15, GNA11; Caenorhabditis elegans egl-30; Danio rerio gna11b, gnaq; Drosophila melanogaster Galphaq; Gallus gallus RCJMB04_23b22; Macaca mulatta GNA11, GNA14; Monodelphis domestica LOC100011567, LOC100011605, GNA11; Mus musculus Gna11, Gnaq, Gna14, Gna15; Pan troglodytes GNA14, GNAQ; Rattus norvegicus Gna14, Gna11, Gna15
  Complex (G_Beta/Ggamma) {active} = complex of Ggamma, GBeta
Leads to: step 5

(5) Heterodimer association
Galpha {active} + Phospholipase C → Complex (Galpha/Phospholipase C) {active}
Takes place in: plasma membrane
Where:
  Phospholipase C: family of Homo sapiens PLCB4, PLCB3, PLCB2, PLCB1; Anopheles gambiae AGAP001936, AGAP009115; Bos taurus PLCB1; Caenorhabditis elegans plc-2, egl-8; Canis lupus familiaris PLCB4, PLCB3, PLCB2, PLCB1; Drosophila melanogaster Plc21C, norpA; Gallus gallus PLCB4; Macaca mulatta PLCB1, PLCB3, PLCB4, PLCB2; Monodelphis domestica PLCB1, A0A5F8GMA6; Mus musculus Plcb4, Plcb3, Plcb1, Plcb2; Ornithorhynchus anatinus PLCB1; Pan troglodytes PLCB4, PLCB2, PLCB3, PLCB1; Rattus norvegicus Plcb4, Plcb2, Plcb1, Plcb3
  Complex (Galpha/Phospholipase C) {active} = complex of Galpha, Phospholipase C
Leads to: step 6

(6) Dissociation
PI(4,5)P2 → IP3 + DAG
Takes place in: plasma membrane
Catalyst: Complex (Galpha/Phospholipase C) {active}
Leads to: step 7, step 9

(7) State transition
IP3 Gated Calcium Channel → IP3 Gated Calcium Channel {active}
Takes place in: endoplasmic reticulum
Regulated by: IP3 [plasma membrane]
Where:
  IP3 Gated Calcium Channel: family of Homo sapiens ITPR1, ITPR2, ITPR3; Anopheles gambiae AGAP006475; Bos taurus ITPR1, ITPR2, ITPR3; Caenorhabditis briggsae A0AAE9EWW3; Caenorhabditis elegans itr-1; Canis lupus familiaris ITPR3; Drosophila melanogaster Itpr; Gallus gallus ITPR2, ITPR1; Macaca mulatta ITPR2, ITPR1; Monodelphis domestica A0A5F8H1Y0, ITPR2, F6VQP7; Mus musculus Itpr1, Itpr3, Itpr2; Pan troglodytes ITPR2, ITPR1, ITPR3; Rattus norvegicus Itpr3, Itpr1, Itpr2; Xenopus tropicalis itpr1
Leads to: step 8

(8) Transport
Ca2+ [endoplasmic reticulum] → Ca2+ [plasma membrane]
Positive regulators: IP3 Gated Calcium Channel {active} [endoplasmic reticulum]

(9) State transition
Protein Kinase C → Protein Kinase C {active}
Takes place in: plasma membrane
Catalyst: Ca2+ | DAG
Where:
  Protein Kinase C: family of Homo sapiens PRKCD, PRKCZ, PRKCE, PRKCB, PRKCH, PRKCA, PRKCI, PRKCQ, PRKCG; Anopheles gambiae AGAP012252, AGAP002748; Bos taurus PRKCB, PRKCZ, PRKCQ, PRKCG, PRKCH, PRKCE; Caenorhabditis briggsae A0AAE9D595; Caenorhabditis elegans pkc-1, pkc-3, tpa-1; Canis lupus familiaris PRKCD, PRKCZ, PRKCH, PRKCQ; Danio rerio prkci; Drosophila melanogaster inaC, Pkc53E; Gallus gallus PRKCI, PRKCE, PRKCZ; Macaca mulatta PRKCG, PRKCB, PRKCQ, PRKCA, PRKCE; Monodelphis domestica A0A5F8GDI8, F6RA79; Mus musculus Prkch, Prkcd, Prkcq, Prkce, Prkci, Prkca, Prkcg, Prkcz, Prkcb; Pan troglodytes PRKCA, PRKCB, PRKCH, PRKCE, PRKCI; Rattus norvegicus Prkci, Prkcz, Prkcq, Prkcd, Prkch, Prkcg, Prkce; Xenopus tropicalis prkcb

(10) State transition
Wnt → Wnt {active}
Inhibitors (-): Cerebus | FrzB | sFRP
Where:
  Cerebus: family of Homo sapiens CER1; Gallus gallus CER1; Macaca mulatta CER1; Mus musculus Cer1; Pan troglodytes CER1
  FrzB: family of Homo sapiens SFRP4, FRZB; Bos taurus FRZB, SFRP4; Canis lupus familiaris SFRP4; Danio rerio frzb; Gallus gallus LOC395991; Macaca mulatta SFRP4, FRZB; Mus musculus Frzb, Sfrp4; Pan troglodytes FRZB, SFRP4; Rattus norvegicus Sfrp4, Frzb; Xenopus tropicalis frzb2
  sFRP: family of Homo sapiens SFRP2, SFRP5, SFRP1; Bos taurus SFRP5, SFRP2, SFRP1; Gallus gallus SFRP2, SFRP1; Macaca mulatta SFRP1; Monodelphis domestica SFRP2, SFRP1; Mus musculus Sfrp5, Sfrp1, Sfrp2; Ornithorhynchus anatinus SFRP2; Pan troglodytes SFRP2, SFRP1; Rattus norvegicus Sfrp2, Sfrp5; Xenopus tropicalis sfrp1

(11) Heterodimer association
Beta-Arrestin + Dishevelled → Complex (Beta-Arrestin/Dishevelled)
Takes place in: plasma membrane
Where:
  Beta-Arrestin: family of Homo sapiens SAG, ARRB2, ARRB1, ARR3; Anopheles gambiae 1279554, 1276917; Bos taurus ARRB2, ARR3, SAG, ARRB1; Caenorhabditis briggsae A0AAE9JQV8; Caenorhabditis elegans arr-1; Danio rerio arrb1, arrb2a; Drosophila melanogaster krz, Arr2, Arr1; Macaca mulatta ARRB2, ARR3, SAG; Mus musculus Sag, Arr3, Arrb1, Arrb2; Pan troglodytes SAG, ARRB1, ARRB2, ARR3; Rattus norvegicus Sag, Arrb1, Arrb2
  Dishevelled: family of Homo sapiens DVL3, DVL1, DVL2; Bos taurus DVL2, DVL3; Caenorhabditis elegans mig-5, dsh-2; Canis lupus familiaris DVL2, DVL3, DVL1; Ciona intestinalis dsh; Danio rerio dvl3a; Drosophila melanogaster dsh; Gallus gallus DVL2; Macaca mulatta DVL3; Monodelphis domestica F6TYA8, F7BUW7; Mus musculus Dvl3, Dvl2, Dvl1; Pan troglodytes DVL1, DVL2, DVL3; Rattus norvegicus Dvl1, Dvl3, Dvl2
  Complex (Beta-Arrestin/Dishevelled) = complex of Beta-Arrestin, Dishevelled
Leads to: step 12

(12) Heterodimer association
Complex (Beta-Arrestin/Dishevelled) + Frodo → Complex (Dishevelled/Beta-Arrestin/ Frodo)
Takes place in: plasma membrane
Where:
  Frodo: family of Homo sapiens DACT1; Macaca mulatta DACT1; Mus musculus Dact1; Pan troglodytes DACT1; Rattus norvegicus Dact1; Xenopus tropicalis dact1
  Complex (Dishevelled/Beta-Arrestin/ Frodo) = complex of Beta-Arrestin, Frodo, Dishevelled
Leads to: step 13

(13) State transition
ATP + Complex (Dishevelled/Beta-Arrestin/ Frodo) → ADP + Complex (Dishevelled/Beta-Arrestin/ Frodo) {active}
Takes place in: plasma membrane
Catalyst: Casein Kinase 1
Regulated by: Complex (Frizzled/Wnt/ LRP5/6) {active}
Where:
  Complex (Dishevelled/Beta-Arrestin/ Frodo) {active} = complex of Dishevelled, Beta-Arrestin, Frodo
  Casein Kinase 1: family of Homo sapiens CSNK1A1L, CSNK1D, CSNK1G2, CSNK1E, CSNK1G3, CSNK1A1; Arabidopsis thaliana CKL7, At4g08800, CKL12, CKL5, CKL8, CKL2, CKL4, CKL6, PPK1, CKL10, CKL3, CKL13, PPK3; Bos taurus CSNK1D, CSNK1A1, CSNK1B, CSNK1G2; Caenorhabditis briggsae A0AAE9JM70, A0AAE9ENW4; Caenorhabditis elegans ttbk-7, spe-6, csnk-1, kin-19; Canis lupus familiaris CSNK1D; Chlamydomonas reinhardtii CHLRE_06g281100v5; Danio rerio csnk1db, csnk1da, csnk1a1; Drosophila melanogaster CkIalpha, CG9962, CG2577, dco, CG12147, CG7094; Gallus gallus CSNK1A1, CSNK1D; Leishmania major LMJF_35_1000, LMJF_04_1210, LMJF_35_1010; Macaca mulatta CSNK1A1L, CSNK1G3, CSNK1A1; Monodelphis domestica F7C1G3, CSNK1A1; Mus musculus Csnk1g3, Csnk1g2, Csnk1e, Csnk1d, Csnk1a1; Nematostella vectensis NEMVEDRAFT_v1g161273; Ornithorhynchus anatinus CSNK1D; Oryza sativa Japonica Group Os01g0198200, Os01g0570500, Os01g0772600; Pan troglodytes CSNK1A1L, CSNK1G3, CSNK1A1, CSNK1D, CSNK1E; Plasmodium falciparum 3D7 CK1; Pristionchus pacificus WBGene00115054; Rattus norvegicus Csnk1e, Csnk1d, Csnk1a1, Csnk1g2, Csnk1g3, Csnk1g1; Saccharomyces cerevisiae S288C YCK3, HRR25, YCK2; Schizosaccharomyces pombe 972h- cki3, cki2, hhp2, cki1, hhp1; Xenopus tropicalis csnk1d
Leads to: step 14

(14) Heterodimer association
Complex (Dishevelled/Beta-Arrestin/ Frodo) {active} + Casein Kinase 2 → Complex (Dishevelled/Beta-Arrestin/ Frodo/Casein Kinase 2) {active}
Takes place in: plasma membrane
Where:
  Casein Kinase 2: family of Homo sapiens CSNK2B, CSNK2A2, CSNK2A3; Anopheles gambiae 1276254; Arabidopsis thaliana CKA3, CKB1, CKA4, CKB3, CKB2, CKB4; Bos taurus CSNK2B, CSNK2A2, CSNK2A1; Caenorhabditis briggsae A0AAE9DXQ0; Caenorhabditis elegans kin-10, kin-3; Candida albicans SC5314 CKB1; Canis lupus familiaris CSNK2A1; Ciona intestinalis ck2b, ck2a; Danio rerio zgc:86598, csnk2a2a, csnk2b; Dictyostelium discoideum casK; Dictyostelium purpureum DICPUDRAFT_26270; Drosophila melanogaster CkIIbeta, CkIIbeta2, CkIIalpha; Gallus gallus CSNK2A1; Ixodes scapularis CkIIbeta; Leishmania major LMJF_35_1730; Macaca mulatta CSNK2A2, CSNK2A1; Monodelphis domestica A0A5F8G710, CSNK2B; Mus musculus Csnk2a1, Csnk2b, Csnk2a2; Nematostella vectensis NEMVEDRAFT_v1g245041; Neurospora crassa OR74A ckb-1, cka, ckb-2; Ornithorhynchus anatinus CSNK2A2; Oryza sativa Japonica Group Os07g0114400, Os10g0564900, Os07g0495100, Os03g0207300, Os03g0763000; Pan troglodytes CSNK2A1, CSNK2A2; Physcomitrium patens LOC112279065, LOC112288852, LOC112290184; Rattus norvegicus Csnk2a2, Csnk2b, Csnk2a1; Saccharomyces cerevisiae S288C CKB1, CKB2, CKA2; Schizosaccharomyces pombe 972h- ckb1, cka1, ckb2; Sclerotinia sclerotiorum 1980 UF-70 SS1G_12241; Trypanosoma brucei brucei TREU927 Tb09.211.4890; Xenopus tropicalis csnk2b; Yarrowia lipolytica CLIB122 YALI0_D16863g
  Complex (Dishevelled/Beta-Arrestin/ Frodo/Casein Kinase 2) {active} = complex of Dishevelled, Frodo, Beta-Arrestin, Casein Kinase 2
Leads to: step 15, step 17

(15) Heterodimer association
Complex (Dishevelled/Beta-Arrestin/ Frodo/Casein Kinase 2) {active} + FRAT → Complex (Dishevelled/Casein Kinase 2/ Beta-Arrestin/Frodo/ FRAT) {active}
Takes place in: plasma membrane
Where:
  Complex (Dishevelled/Casein Kinase 2/ Beta-Arrestin/Frodo/ FRAT) {active} = complex of Casein Kinase 2, FRAT, Beta-Arrestin, Dishevelled, Frodo
Leads to: step 16

(16) State transition
Glycogen Synthase Kinase-3Beta → Glycogen Synthase Kinase-3Beta {active}
Takes place in: plasma membrane
Inhibitors (-): Complex (Dishevelled/Casein Kinase 2/ Beta-Arrestin/Frodo/ FRAT) {active}
Where:
  Glycogen Synthase Kinase-3Beta: family of Homo sapiens GSK3B; Arabidopsis thaliana ASK4, ASK3, ASK2, ASK1, ASK8; Danio rerio gsk3ba, gsk3bb; Dictyostelium discoideum gskA; Gallus gallus GSK3A; Macaca mulatta GSK3B; Monodelphis domestica GSK3B; Mus musculus Gsk3b; Rattus norvegicus Gsk3b; Saccharomyces cerevisiae S288C RIM11; Schizosaccharomyces pombe 972h- gsk3
Leads to: step 25

(17) State transition
Casein Kinase 1 → Casein Kinase 1 {active}
Takes place in: plasma membrane
Inhibitors (-): Complex (Dishevelled/Beta-Arrestin/ Frodo/Casein Kinase 2) {active}
Leads to: step 24

(18) Heterodimer association
PP2A + Axin → Complex (Axin/PP2A)
Takes place in: plasma membrane
Where:
  PP2A: family of Homo sapiens PPP2CB, PPP2R5A, PPP2R5B, PPP2R5C, PPP2R5D, PPP2CA, PPP2R5E; Anopheles gambiae 1279592; Bos taurus PPP2R5D, PPP2R5E, PPP2R5A, PPP2CA, PPP2CB, PPP2R5B; Branchiostoma floridae LOC118411223; Caenorhabditis elegans pptr-1, pptr-2; Canis lupus familiaris PPP2R5E, PPP2CB; Danio rerio ppp2r5eb, ppp2cb, ppp2caa, ppp2r5ea, ppp2cab; Gallus gallus PPP2CA, PPP2R5E, PPP2R5A; Ixodes scapularis mts; Macaca mulatta PPP2R5E, PPP2R5D, PPP2CB, PPP2R5A, PPP2CA; Monodelphis domestica PPP2CA, PPP2R5D, PPP2R5A, PPP2CB; Mus musculus Ppp2r5b, Ppp2r5c, Ppp2ca, Ppp2r5e, Ppp2r5d, Ppp2cb, Ppp2r5a; Ornithorhynchus anatinus PPP2R5E, PPP2R5A; Pan troglodytes PPP2R5D, PPP2R5A, H2QRH7, PPP2R5B, PPP2R5E; Rattus norvegicus Ppp2r5c, Ppp2ca, Ppp2cb, Ppp2r5b, Ppp2r5e, Ppp2r5d, Ppp2r5a; Schizosaccharomyces pombe 972h- par1, par2; Strongylocentrotus purpuratus LOC580852; Trichoplax adhaerens TRIADDRAFT_63380
  Axin: family of Homo sapiens AXIN1; Anopheles gambiae 1281346; Canis lupus familiaris AXIN2; Danio rerio axin1, axin2; Gallus gallus AXIN1; Macaca mulatta AXIN1; Mus musculus Axin1, Axin2; Pan troglodytes AXIN2, AXIN1; Rattus norvegicus Axin2, Axin1
  Complex (Axin/PP2A) = complex of Axin, PP2A
Leads to: step 19

(19) Heterodimer association
Adenomatous Polyposis Coli + Complex (Axin/PP2A) → Complex (Axin/PP2A/ Adenomatous Polyposis Coli)
Takes place in: plasma membrane
Where:
  Complex (Axin/PP2A/ Adenomatous Polyposis Coli) = complex of Adenomatous Polyposis Coli, PP2A, Axin
Leads to: step 22

(20) Dissociation
Complex (Beta-Catenin/Cadherin/ alpha-Catenin) → alpha-Catenin + Complex (Beta-Catenin/Cadherin)
Takes place in: plasma membrane
Where:
  Complex (Beta-Catenin/Cadherin/ alpha-Catenin) = complex of Cadherin, Beta-Catenin, alpha-Catenin
  Cadherin: family of Homo sapiens PCDHA8, PCDH11Y, PCDHA13, PCDHGC4, PCDH7, PCDHB3, PCDHGA2, PCDHGC3, PCDHGC5, CDH13, CDH15, CDH9, FAT2, PCDHGB1, PCDHGA1, CDHR1, PCDH10, PCDHB1, FAT3, PCDHB11, PCDHB15, PCDH9, DCHS1, PCDHB8, PCDHA12, CDH17, PCDHGA11, PCDHGA5, PCDHA3, PCDHA2, CELSR3, PCDHA4, CDHR2, PCDHB13, PCDHGA8, PCDHB14, CDH2, PCDHGA12, PCDH12, CDH1, PCDHB2, PCDH1, CDH5, PCDH11X, PCDHAC1, CDH19, CDH12, PCDHB7, CDH4, PCDHA5, PCDHGB7, PCDHGA6, CELSR1, CDH11, CDH10, PCDHB16, PCDHB4, PCDHGA7, CDH23, PCDHA10, PCDHB12, PCDH8, CDH16, CDH7, PCDHGB4, PCDH19, CDH6, PCDHAC2, CDH24, PCDHB5, CDH20, PCDHGA10, PCDHA6, PCDHB10, PCDHGA3, PCDH15, PCDHA1, CELSR2, PCDHA11, PCDH18, PCDHA7, CDH8, PCDHA9, PCDHGB2, CDH3, PCDH20, FAT1, CDH18, PCDHB6, PCDHGB6, CDH22; Anopheles gambiae AGAP004166, AGAP001591, AGAP006256, AGAP007207, AGAP007905, AGAP009723, AGAP004850, AGAP007924, AGAP009711; Bos taurus CDH22, FAT3, CELSR3, DCHS1, PCDH7, PCDH10, CDH20, PCDH18, CDH13, CDH18, CDH7, CDH4, CDHR1, CDH11, PCDH8, CDH24, CDH6, CDH10, PCDH9, PCDH19, CDH2, PCDH20, CELSR2, CDH23, FAT1; Caenorhabditis elegans fmi-1, hmr-1, cdh-4, cdh-5, cdh-3; Canis lupus familiaris PCDH1, DCHS1, CDH12, CDH18, PCDH20, CELSR2, PCDH9, CDH11, PCDH18, CDH22, PCDH8, CDH20, CDH23, CDH10, CDH9, CDH24, PCDH19; Danio rerio pcdh8.1, cdh2, cdh17, cdh1; Drosophila melanogaster shg, Cad88C, stan, Cad89D, ft, ds, CadN, kug, Cad99C, Cad74A; Gallus gallus CDH11, CDH2, CDH20, CDH7, CDH6, CDH10, CDH4, CDHR1, CDH12; Macaca mulatta PCDH7, PCDHB1, CDH17, DCHS1, CDH2, CDH4, FAT2, CDHR1, CDH3, CELSR3, PCDH1, CDH19, CDH9, PCDH8, PCDH9, PCDH12, LOC698874, PCDH11X, CDH20, CDH8, CDH24, CDH7, CDH5, FAT1, CDH18, PCDHB15, CDH12, PCDH18, CDH16, PCDH15, PCDH20, CDH6, CDH10, CDH23, PCDH19, CDH11; Monodelphis domestica PCDH9, LOC100016010, CDH7, F7C1R7, LOC100015273, CDH8, CDH11, CDH9, PCDH1, A0A5F8H1L8, A0A5F8HLS9, CDH12, PCDH18; Mus musculus Pcdhb8, Pcdhb13, Pcdhgc5, Dchs1, Pcdhb10, Pcdhb2, Pcdh7, Cdh17, Pcdh9, Pcdhb16, Pcdhb11, Pcdhb19, Fat1, Pcdh20, Cdh9, Pcdhb21, Pcdhb6, Pcdhb18, Pcdh8, Cdh1, Cdh13, Cdh4, Cdh3, Pcdhb22, Pcdhb15, Cdh2, Cdh20, Pcdhb1, Pcdhb4, Pcdha4, Cdh12, Cdh7, Cdh23, Cdh6, Celsr1, Pcdhb5, Fat3, Pcdh12, Cdh15, Cdhr1, Cdh10, Celsr2, Pcdh10, Pcdhb7, Pcdh1, Pcdhb14, Pcdhb9, Cdh11, Cdh5, Cdh24, Cdh8, Pcdhb17, Fat2, Celsr3, Pcdhb3, Pcdh18, Cdh18, Pcdhb12, Pcdh19; Ornithorhynchus anatinus CDH10, CDH18, CDH12, CDH11; Pan troglodytes CDH2, DCHS1, CDH10, PCDHB15, CDH3, CDH13, PCDHB5, PCDHB11, PCDHB6, CDH24, PCDHB16, CDH4, CDH8, PCDHB3, PCDHB9, PCDHB8, CDH18, CDH1, PCDH9, CDH12, PCDHB4, PCDHB1, PCDH12, CELSR2, PCDHB12, FAT2, PCDHA2, CDH7, CDH6, PCDHB10, PCDH10, PCDH11X, CDH20, PCDHB7, CDH16, PCDHGA7, CDH5, FAT1, FAT3, PCDH18, CDHR1, CDH9, CDH23, PCDHB2, CDH11, PCDHB13, PCDH8, CDH17, CDH19; Rattus norvegicus Celsr3, Pcdh19, Pcdhb3, Fat1, Cdh23, Cdh20, Cdh15, Cdh5, Pcdh12, Dchs1, Pcdh15, Pcdh8, Cdh7, Cdh10, Cdh22, Pcdh10, Pcdhb1, Cdh6, Cdhr1, Cdh13, Cdh24, Cdh17, Pcdh18, Pcdhb22, Cdh2, Cdh3, Cdh18, Pcdh20, Pcdhb20, Fat3, Pcdhb17, Pcdhb8, Cdh1, Fat2, Pcdhb2, Cdh11, Cdh9; Synechocystis sp. PCC 6803 substr. Kazusa slr2046; Xenopus tropicalis pcdh8.2
  Beta-Catenin: family of Homo sapiens CTNNB1; Bos taurus CTNNB1; Canis lupus familiaris CTNNB1; Danio rerio ctnnb1, ctnnb2; Drosophila melanogaster arm; Macaca mulatta CTNNB1; Monodelphis domestica CTNNB1; Mus musculus Ctnnb1; Ornithorhynchus anatinus CTNNB1; Pan troglodytes CTNNB1; Rattus norvegicus Ctnnb1; Strongylocentrotus purpuratus LOC576711
  alpha-Catenin: family of Homo sapiens CTNNA3, CTNNAL1, CTNNA1, CTNNA2; Anopheles gambiae 1272798; Bos taurus CTNNAL1, CTNNA3, CTNNA1; Caenorhabditis elegans hmp-1, ctn-1; Canis lupus familiaris CTNNAL1, CTNNA1; Danio rerio ctnna1, ctnna2; Drosophila melanogaster alpha-Catr, alpha-Cat; Gallus gallus CTNNA2, CTNNA1; Macaca mulatta CTNNA1, CTNNAL1, CTNNA2, CTNNA3; Monodelphis domestica CTNNA1; Mus musculus Ctnna2, Ctnna3, Ctnnal1, Ctnna1; Pan troglodytes CTNNAL1, CTNNA1; Rattus norvegicus Ctnnal1, Ctnna1
  Complex (Beta-Catenin/Cadherin) = complex of Cadherin, Beta-Catenin
Leads to: step 21

(21) Dissociation
Complex (Beta-Catenin/Cadherin) → Beta-Catenin {active} + Cadherin
Takes place in: plasma membrane
Leads to: step 31, step 22

(22) Heterodimer association
Complex (Axin/PP2A/ Adenomatous Polyposis Coli) + Beta-Catenin {active} → Complex (Adenomatous Polyposis Coli/Axin/ Beta-Catenin/PP2A)
Takes place in: plasma membrane
Where:
  Complex (Adenomatous Polyposis Coli/Axin/ Beta-Catenin/PP2A) = complex of PP2A, Beta-Catenin, Adenomatous Polyposis Coli, Axin
Leads to: step 40, step 23

(23) Heterodimer association
Diversin + Complex (Adenomatous Polyposis Coli/Axin/ Beta-Catenin/PP2A) → Complex (Adenomatous Polyposis Coli/Axin/ Diversin/Beta-Catenin/ PP2A)
Takes place in: plasma membrane
Where:
  Diversin: family of Homo sapiens ANKRD6; Mus musculus Ankrd6; Pan troglodytes ANKRD6; Rattus norvegicus Ankrd6
  Complex (Adenomatous Polyposis Coli/Axin/ Diversin/Beta-Catenin/ PP2A) = complex of Beta-Catenin, Diversin, Adenomatous Polyposis Coli, PP2A, Axin
Leads to: step 24

(24) State transition
ATP + Complex (Adenomatous Polyposis Coli/Axin/ Diversin/Beta-Catenin/ PP2A) → ADP + Complex (Adenomatous Polyposis Coli/Beta-Catenin/ Axin/PP2A/ Diversin/Casein Kinase 1)
Takes place in: plasma membrane
Catalyst: Casein Kinase 1 {active}
Where:
  Complex (Adenomatous Polyposis Coli/Beta-Catenin/ Axin/PP2A/ Diversin/Casein Kinase 1) = complex of Beta-Catenin, Diversin, Adenomatous Polyposis Coli, PP2A, Casein Kinase 1, Axin
Leads to: step 25

(25) State transition
3 ATP + Complex (Adenomatous Polyposis Coli/Beta-Catenin/ Axin/PP2A/ Diversin/Casein Kinase 1) → 3 ADP + Complex (Adenomatous Polyposis Coli/Beta-Catenin/ Glycogen Synthase Kinase-3Beta/Axin/ PP2A/Diversin/ Casein Kinase 1)
Takes place in: plasma membrane
Catalyst: Glycogen Synthase Kinase-3Beta {active}
Where:
  Complex (Adenomatous Polyposis Coli/Beta-Catenin/ Glycogen Synthase Kinase-3Beta/Axin/ PP2A/Diversin/ Casein Kinase 1) = complex of Diversin, Glycogen Synthase Kinase-3Beta, Axin, Casein Kinase 1, Adenomatous Polyposis Coli, PP2A, Beta-Catenin
Leads to: step 26

(26) Heterodimer association
Complex (Adenomatous Polyposis Coli/Beta-Catenin/ Glycogen Synthase Kinase-3Beta/Axin/ PP2A/Diversin/ Casein Kinase 1) + betaTrCP → Complex (Adenomatous Polyposis Coli/Axin/ PP2A/Diversin/ Casein Kinase 1/Beta-Catenin/ betaTrCP/Glycogen Synthase Kinase-3Beta)
Takes place in: plasma membrane
Where:
  betaTrCP: family of Homo sapiens BTRC, FBXW11; Anopheles gambiae AGAP001944; Bos taurus FBXW11; Canis lupus familiaris BTRC; Danio rerio fbxw11a, fbxw11b; Gallus gallus FBXW11; Macaca mulatta FBXW11; Monodelphis domestica BTRC, FBXW11; Mus musculus Btrc, Fbxw11; Ornithorhynchus anatinus FBXW11; Pan troglodytes FBXW11; Rattus norvegicus Fbxw11, Btrc
  Complex (Adenomatous Polyposis Coli/Axin/ PP2A/Diversin/ Casein Kinase 1/Beta-Catenin/ betaTrCP/Glycogen Synthase Kinase-3Beta) = complex of betaTrCP, Diversin, Glycogen Synthase Kinase-3Beta, Beta-Catenin, Casein Kinase 1, PP2A, Axin, Adenomatous Polyposis Coli
Leads to: step 27

(27) State transition
Ubiquitin + Complex (Adenomatous Polyposis Coli/Axin/ PP2A/Diversin/ Casein Kinase 1/Beta-Catenin/ betaTrCP/Glycogen Synthase Kinase-3Beta) → Complex (Adenomatous Polyposis Coli/Axin/ PP2A/Diversin/ Casein Kinase 1/Beta-Catenin/ betaTrCP/Glycogen Synthase Kinase-3Beta)
Takes place in: plasma membrane
Leads to: step 28

(28) Dissociation
Complex (Adenomatous Polyposis Coli/Axin/ PP2A/Diversin/ Casein Kinase 1/Beta-Catenin/ betaTrCP/Glycogen Synthase Kinase-3Beta) → Complex (betaTrCP/Beta-Catenin) + Complex (Adenomatous Polyposis Coli/Axin/ Diversin/Casein Kinase 1/ Glycogen Synthase Kinase-3Beta/PP2A)
Takes place in: plasma membrane
Where:
  Complex (betaTrCP/Beta-Catenin) = complex of Beta-Catenin, betaTrCP
  Complex (Adenomatous Polyposis Coli/Axin/ Diversin/Casein Kinase 1/ Glycogen Synthase Kinase-3Beta/PP2A) = complex of Axin, Glycogen Synthase Kinase-3Beta, PP2A, Diversin, Casein Kinase 1, Adenomatous Polyposis Coli
Leads to: step 29

(29) Dissociation
Complex (betaTrCP/Beta-Catenin) → Beta-Catenin + betaTrCP
Takes place in: plasma membrane
Leads to: step 30, step 26

(30) State transition
Beta-Catenin → (degraded)
Takes place in: plasma membrane

(31) Transport
Beta-Catenin {active} [plasma membrane] → Beta-Catenin {active} [nucleus]
Leads to: step 33

(32) Heterodimer association
TCF + Smad4 → Complex (TCF/Smad4) {active}
Takes place in: nucleus
Where:
  TCF: family of Homo sapiens TCF7L2, TCF7L1, LEF1; Bos taurus TCF7L1, LEF1; Canis lupus familiaris LEF1; Danio rerio lef1, tcf7l1a; Gallus gallus LEF1; Macaca mulatta TCF7L1, LEF1; Monodelphis domestica F7AIP6, LEF1; Mus musculus Tcf7l1, Lef1, Tcf7l2; Pan troglodytes TCF7, LEF1, TCF7L1; Rattus norvegicus Lef1; Xenopus tropicalis tcf7l1
  Smad4: family of Homo sapiens SMAD1, SMAD4, SMAD5; Bos taurus SMAD1, SMAD4; Canis lupus familiaris SMAD5; Danio rerio smad1; Drosophila melanogaster Mad; Gallus gallus SMAD5, SMAD1; Macaca mulatta SMAD4, SMAD1, SMAD5; Monodelphis domestica F7DR31, SMAD5, SMAD1; Mus musculus Smad5, Smad4, Smad1; Ornithorhynchus anatinus SMAD4, SMAD1; Pan troglodytes SMAD4, SMAD1; Rattus norvegicus Smad1, Smad4, Smad5
  Complex (TCF/Smad4) {active} = complex of Smad4, TCF
Leads to: step 33, step 53

(33) Heterodimer association
Beta-Catenin {active} + Complex (TCF/Smad4) {active} → Complex (TCF/Smad4/ Beta-Catenin) {active}
Takes place in: nucleus
Where:
  Complex (TCF/Smad4/ Beta-Catenin) {active} = complex of Smad4, TCF, Beta-Catenin
Leads to: step 34

(34) Heterodimer association
Complex (TCF/Smad4/ Beta-Catenin) {active} + Bcl9 → Complex (TCF/Beta-Catenin/ Smad4/Bcl9) {active}
Takes place in: nucleus
Where:
  Bcl9: family of Homo sapiens BCL9; Bos taurus BCL9; Canis lupus familiaris BCL9; Macaca mulatta BCL9; Monodelphis domestica BCL9; Mus musculus Bcl9; Pan troglodytes BCL9; Rattus norvegicus Bcl9
  Complex (TCF/Beta-Catenin/ Smad4/Bcl9) {active} = complex of TCF, Bcl9, Beta-Catenin, Smad4
Leads to: step 35

(35) Heterodimer association
Pygo + Complex (TCF/Beta-Catenin/ Smad4/Bcl9) {active} → Complex (Bcl9/Beta-Catenin/ TCF/Smad4/ Pygo) {active}
Takes place in: nucleus
Where:
  Pygo: family of Homo sapiens PYGO1, PYGO2; Canis lupus familiaris PYGO1; Drosophila melanogaster pygo; Macaca mulatta PYGO2; Monodelphis domestica F6TM66; Mus musculus Pygo2, Pygo1; Pan troglodytes PYGO2; Rattus norvegicus Pygo1, Pygo2
  Complex (Bcl9/Beta-Catenin/ TCF/Smad4/ Pygo) {active} = complex of Bcl9, TCF, Smad4, Beta-Catenin, Pygo
Leads to: step 36

(36) Heterodimer association
SWI/SNF + Complex (Bcl9/Beta-Catenin/ TCF/Smad4/ Pygo) {active} → Complex (Beta-Catenin/TCF/ Smad4/Bcl9/ Pygo/SWI/ SNF) {active}
Takes place in: nucleus
Where:
  SWI/SNF: family of Homo sapiens SMARCE1, SMARCA1, SMARCC1, SRCAP, HLTF, SMARCD1, HELLS, SMARCA5, SMARCB1, SMARCC2, SMARCD2, ARID1A, SMARCA2, SMARCA4, SMARCAL1, CHD1L, SMARCD3, INO80, EP400; Anopheles gambiae 1276044, 1282012, 1272459, 1270431; Arabidopsis thaliana PIE1, CHR17, CHR12, DDM1, CHR11, At5g14170, SYD, CHR23, SWP73A, INO80; Bacillus subtilis subsp. subtilis str. 168 ywqA, yqhH; Bos taurus SMARCA2, SMARCC2, SMARCB1, HLTF, ARID1A, INO80, SMARCA1, ARID1B, CHD1L, SMARCA5, SMARCD1, SMARCD2, SMARCA4, SMARCD3, SMARCE1; Caenorhabditis briggsae A0AAE9EPA5; Caenorhabditis elegans swsn-1, C52B9.8, ham-3, isw-1, swsn-3, snfc-5, swsn-4; Canis lupus familiaris INO80, SMARCE1, SMARCB1, SMARCD2, SMARCA4, SMARCA5, SMARCD1, SMARCA2, SMARCC1, HLTF, ARID1A; Chlamydia trachomatis D/UW-3/CX CT_708, CT_555; Danio rerio smarcb1a, smarcd1; Deinococcus radiodurans R1 = ATCC 13939 = DSM 20539 DR_1259; Dictyostelium discoideum DDB_G0277033; Drosophila melanogaster brm, dom, mor, Iswi, Ino80, Bap111, Bap60, Snr1; Fusobacterium nucleatum subsp. nucleatum ATCC 25586 C7Y58_09935; Gallus gallus SMARCB1, SMARCA2, SMARCA5, SMARCE1, SMARCA1, INO80; Macaca mulatta HLTF, SMARCA5, SMARCA4, SMARCE1, HELLS, CHD1L, SMARCAL1, EP400, ARID1A, SMARCD3, SMARCD2, SMARCA1; Methanosarcina acetivorans C2A MA_0189; Monodelphis domestica SMARCA4, F6T7C8, SMARCC1, A0A5F8GXW2, INO80, A0A5F8GHT8, F7A4E9, SMARCA5; Mus musculus Smarcc2, Ino80, Chd1l, Smarca5, Arid1a, Hells, Smarcd3, Smarcc1, Hltf, Smarcd2, Smarcal1, Smarce1, Smarcd1, Smarca2, Smarcb1, Smarca1, Smarca4; Mycobacterium tuberculosis H37Rv helZ; Ornithorhynchus anatinus SMARCA1, SMARCA5, SMARCA4; Oryza sativa Japonica Group Os01g0367900, Os05g0150300; Pan troglodytes SMARCA5, SMARCD1, SRCAP, CHD1L, ARID1B, INO80, ARID1A, SMARCC1, HELLS, SMARCE1, HLTF, SMARCD2, SMARCD3, SMARCB1, EP400, SMARCAL1; Plasmodium falciparum 3D7 PF3D7_1104200, PF3D7_0216000; Pseudomonas aeruginosa PAO1 PA0799; Rattus norvegicus Smarcc1, Smarca2, Chd1l, Smarcd2, Arid1a, Smarca4, Smarca5, Smarca1, Ino80, Smarcd1, Smarcb1, Smarcd3, Smarcc2; Saccharomyces cerevisiae S288C ISW2, ISW1, INO80, RSC8, SNF2, SWR1, STH1, SWI3, IRC5; Schizosaccharomyces pombe 972h- ssr3, snf21, ssr1, ssr2, swr1; Streptomyces coelicolor A3(2) SCO6262; Synechocystis sp. PCC 6803 substr. Kazusa sll1366; Xenopus tropicalis smarca5, smarce1, smarcb1
  Complex (Beta-Catenin/TCF/ Smad4/Bcl9/ Pygo/SWI/ SNF) {active} = complex of Beta-Catenin, Smad4, Bcl9, SWI/SNF, TCF, Pygo
Leads to: step 37

(37) Heterodimer association
Complex (Beta-Catenin/TCF/ Smad4/Bcl9/ Pygo/SWI/ SNF) {active} + CBP → Complex (Bcl9/Pygo/ Beta-Catenin/SWI/ SNF/CBP/ TCF/Smad4) {active}
Takes place in: nucleus
Where:
  CBP: family of Homo sapiens CREBBP, EP300; Arabidopsis thaliana HAC2, HAC1, HAC5, HAC4, HAC12; Bos taurus EP300, CREBBP; Caenorhabditis elegans cbp-1; Canis lupus familiaris CREBBP; Macaca mulatta CREBBP, EP300; Monodelphis domestica CREBBP; Mus musculus Ep300, Crebbp; Pan troglodytes EP300, CREBBP; Rattus norvegicus Crebbp
  Complex (Bcl9/Pygo/ Beta-Catenin/SWI/ SNF/CBP/ TCF/Smad4) {active} = complex of TCF, CBP, SWI/SNF, Beta-Catenin, Bcl9, Pygo, Smad4
Leads to: step 38

(38) Transcription
Product: Wnt Target Genes (RNA)
Template: Wnt Target Genes
Takes place in: nucleus
Positive regulators: Complex (Bcl9/Pygo/ Beta-Catenin/SWI/ SNF/CBP/ TCF/Smad4) {active}
Where:
  Wnt Target Genes: genes of PANTHER subfamilies PTHR10177:SF527, PTHR10177:SF67, PTHR10201:SF143, PTHR10373:SF25, PTHR10373:SF32, PTHR10373:SF33, PTHR10373:SF39, PTHR11267:SF106, PTHR11267:SF169, PTHR11267:SF83, PTHR24082:SF15, PTHR24341:SF4, PTHR24341:SF5, PTHR24341:SF6, PTHR24341:SF9, PTHR45659:SF21, PTHR45851:SF1, PTHR45851:SF2, PTHR45851:SF3, PTHR45851:SF4, PTHR45851:SF5, PTHR46102:SF1, PTHR46102:SF2, PTHR46102:SF3

(39) Heterodimer association
Ebi + Siah-1 → Complex (Ebi/Siah-1)
Takes place in: plasma membrane
Where:
  Ebi: family of Homo sapiens TBL1X, TBL1XR1, TBL1Y; Anopheles gambiae 1278226; Arabidopsis thaliana HOS15; Bos taurus TBL1XR1; Canis lupus familiaris TBL1X, TBL1XR1; Danio rerio tbl1xr1b, tbl1xr1a; Drosophila melanogaster ebi; Macaca mulatta TBL1X, TBL1XR1; Monodelphis domestica H9H985; Mus musculus Tbl1x, Tbl1xr1; Ornithorhynchus anatinus TBL1X; Pan troglodytes TBL1Y, TBL1XR1; Rattus norvegicus Tbl1x, Tbl1xr1; Xenopus tropicalis tbl1xr1
  Siah-1: family of Homo sapiens SIAH1, SIAH2; Arabidopsis thaliana At5g37870, SINAT5, SINAT2, SINAT3; Bos taurus SIAH2; Caenorhabditis elegans siah-1; Drosophila melanogaster sina, sinah; Gallus gallus SIAH2; Macaca mulatta SIAH2, SIAH1; Monodelphis domestica SIAH2; Mus musculus Siah1b, Siah1a, Siah2; Oryza sativa Japonica Group Os01g0234900; Pan troglodytes SIAH2, SIAH1; Rattus norvegicus Siah2, Siah1; Xenopus tropicalis siah1
  Complex (Ebi/Siah-1) = complex of Ebi, Siah-1
Leads to: step 40

(40) Heterodimer association
Complex (Ebi/Siah-1) + Complex (Adenomatous Polyposis Coli/Axin/ Beta-Catenin/PP2A) → Complex (Adenomatous Polyposis Coli/Axin/ PP2A/Beta-Catenin/ Siah-1/Ebi)
Takes place in: plasma membrane
Where:
  Complex (Adenomatous Polyposis Coli/Axin/ PP2A/Beta-Catenin/ Siah-1/Ebi) = complex of PP2A, Adenomatous Polyposis Coli, Ebi, Beta-Catenin, Axin, Siah-1
Leads to: step 41

(41) State transition
Ubiquitin + Complex (Adenomatous Polyposis Coli/Axin/ PP2A/Beta-Catenin/ Siah-1/Ebi) → Complex (Adenomatous Polyposis Coli/Beta-Catenin/ Siah-1/Ebi/ Axin/PP2A)
Takes place in: plasma membrane
Where:
  Complex (Adenomatous Polyposis Coli/Beta-Catenin/ Siah-1/Ebi/ Axin/PP2A) = complex of Axin, Adenomatous Polyposis Coli, PP2A, Beta-Catenin, Ebi, Siah-1
Leads to: step 42

(42) Dissociation
Complex (Adenomatous Polyposis Coli/Beta-Catenin/ Siah-1/Ebi/ Axin/PP2A) → Complex (Adenomatous Polyposis Coli/Beta-Catenin/ Axin/PP2A) + Complex (Siah-1/Ebi)
Takes place in: plasma membrane
Where:
  Complex (Adenomatous Polyposis Coli/Beta-Catenin/ Axin/PP2A) = complex of PP2A, Adenomatous Polyposis Coli, Beta-Catenin, Axin
  Complex (Siah-1/Ebi) = complex of Siah-1, Ebi
Leads to: step 43

(43) Dissociation
Complex (Adenomatous Polyposis Coli/Beta-Catenin/ Axin/PP2A) → Complex (Adenomatous Polyposis Coli/Axin/ PP2A) + Beta-Catenin
Takes place in: plasma membrane
Where:
  Complex (Adenomatous Polyposis Coli/Axin/ PP2A) = complex of Axin, PP2A, Adenomatous Polyposis Coli
Leads to: step 44

(44) State transition
Beta-Catenin → (degraded)
Takes place in: plasma membrane

(45) State transition
Calcineurin → Calcineurin {active}
Takes place in: plasma membrane
Catalyst: Ca2+
Where:
  Calcineurin: family of Homo sapiens PPP3R1, PPP3CB, PPP3CA, PPP3CC, PPP3R2; Anopheles gambiae 1281899, 1274448; Arabidopsis thaliana CBL7, CBL6, CBL1, CBL5, CBL2, CBL9, CBL10, CBL4; Aspergillus nidulans FGSC A4 cnaA; Bos taurus PPP3R1, PPP3CA, PPP3CC; Caenorhabditis elegans tax-6; Canis lupus familiaris PPP3CA, PPP3CB; Cryptococcus deneoformans JEC21 CNJ02230, CNB1; Danio rerio b4galt7, ppp3r1b; Dictyostelium discoideum cnbA, canA; Dictyostelium purpureum DICPUDRAFT_99718; Drosophila melanogaster CanB2, Pp2B-14D, CanB, CanA1, CanA-14F; Gallus gallus RCJMB04_24n15, PPP3R1; Leishmania major LMJF_21_1630; Macaca mulatta PPP3CA, PPP3CC, PPP3CB; Monodelphis domestica PPP3CA, A0A5F8H2C9; Mus musculus Ppp3r1, Ppp3ca, Ppp3r2, Ppp3cc, Ppp3cb; Neurospora crassa OR74A cnb-1, cna-1; Ornithorhynchus anatinus PPP3CC, PPP3CA; Oryza sativa Japonica Group CBL3, CBL2; Pan troglodytes PPP3CB, PPP3CA, PPP3CC; Parastagonospora nodorum SN15 A0A7U2ERK7; Rattus norvegicus Ppp3r1, Ppp3ca, Ppp3cb, Ppp3r2; Saccharomyces cerevisiae S288C CNA1, CMP2, CNB1; Schizosaccharomyces pombe 972h- cnb1, ppb1; Sclerotinia sclerotiorum 1980 UF-70 SS1G_00214
Leads to: step 46

(46) State transition
NFAT → Pi + NFAT {active}
Takes place in: plasma membrane
Catalyst: Calcineurin {active}
Where:
  NFAT: family of Homo sapiens NFATC1, NFATC3, NFATC4, NFATC2; Bos taurus NFATC3, NFATC2; Macaca mulatta NFATC2, NFATC4, NFATC1, NFATC3; Mus musculus Nfatc4, Nfatc3; Pan troglodytes NFATC2, NFATC3, NFATC4; Rattus norvegicus Nfatc2, Nfatc3, Nfatc4
Leads to: step 47

(47) Transport
NFAT {active} [plasma membrane] → NFAT {active} [nucleus]
Leads to: step 48

(48) Transcription
Product: NAFT Target Genes (RNA)
Template: NFAT Target Genes
Takes place in: nucleus
Regulated by: NFAT {active}
Where:
  NFAT Target Genes: genes of PANTHER subfamilies PTHR11471:SF23, PTHR11846:SF0, PTHR11846:SF13, PTHR11846:SF2, PTHR11937:SF159, PTHR11937:SF176, PTHR11937:SF184, PTHR11937:SF193, PTHR11937:SF201, PTHR11937:SF387, PTHR11937:SF389, PTHR11937:SF414, PTHR11937:SF445, PTHR11937:SF550, PTHR11937:SF567, PTHR11937:SF570, PTHR11937:SF572, PTHR11937:SF575, PTHR11937:SF592, PTHR13874:SF10, PTHR45615:SF1, PTHR45615:SF2, PTHR45615:SF26, PTHR45615:SF29, PTHR45615:SF35, PTHR45615:SF39, PTHR45615:SF44, PTHR45615:SF54, PTHR45615:SF6, PTHR45615:SF69, PTHR45615:SF79

(49) State transition
ATP + Nemo-like Kinase → ADP + Nemo-like Kinase
Takes place in: plasma membrane
Catalyst: TGFbetaactivated Kinase-1
Where:
  Nemo-like Kinase: family of Homo sapiens NLK; Bos taurus NLK; Caenorhabditis elegans lit-1; Canis lupus familiaris NLK; Ciona intestinalis nemo-like; Danio rerio nlk2; Gallus gallus NLK; Macaca mulatta NLK; Monodelphis domestica NLK; Mus musculus Nlk; Pan troglodytes NLK; Rattus norvegicus Nlk
  TGFbetaactivated Kinase-1: family of Homo sapiens MAP3K7CL, ACVR1B, BMPR1A, BMPR1B, ACVR1C, TGFBR1, MAP3K7; Bos taurus BMPR1B, TGFBR1, MAP3K7, ACVR1B, ACVR1C, BMPR1A; Caenorhabditis elegans sma-6; Canis lupus familiaris MAP3K7, TGFBR1, BMPR1A; Danio rerio acvr1ba, bmpr1aa; Drosophila melanogaster babo, Tak1; Gallus gallus ChALK5, BMPR1A, MAP3K7, BMPR1B; Macaca mulatta ACVR1C, BMPR1A, TGFBR1, MAP3K7, BMPR1B; Monodelphis domestica ACVR1C, MAP3K7, BMPR1B; Mus musculus Map3k7cl, Map3k7, Tgfbr1, Acvr1c, Acvr1b, Bmpr1a, Bmpr1b; Pan troglodytes MAP3K7, BMPR1A, TGFBR1, ACVR1C, BMPR1B, ACVR1B; Rattus norvegicus Map3k7, Bmpr1a, Acvr1b, Acvr1c, Tgfbr1
Leads to: step 50

(50) Transport
Nemo-like Kinase [plasma membrane] → Nemo-like Kinase [nucleus]
Leads to: step 51

(51) State transition
ATP + TCF → TCF + ADP
Takes place in: nucleus
Catalyst: Nemo-like Kinase

(52) Heterodimer association
Transducin-like Enhance of Split 1-3 + Histone deacetylase → Complex (Histone deacetylase/Transducin-like Enhance of Split 1-3)
Takes place in: nucleus
Where:
  Transducin-like Enhance of Split 1-3: family of Homo sapiens TLE4, TLE1, TLE2, TLE3, TLE6; Anopheles gambiae AGAP010324; Bos taurus TLE1, TLE4, TLE3; Caenorhabditis elegans unc-37; Canis lupus familiaris TLE4; Danio rerio tle3a, tle3b; Drosophila melanogaster gro; Gallus gallus TLE1, TLE4; Macaca mulatta LOC706619, TLE1; Monodelphis domestica TLE1, F7C424, F7CCH6; Mus musculus Tle3, Tle6, Tle4, Tle2, Tle1; Pan troglodytes TLE2, TLE3, TLE6, TLE1, TLE4; Rattus norvegicus Tle4, Tle2, Tle1
  Histone deacetylase: family of Homo sapiens HDAC3, HDAC2, HDAC8, HDAC1; Anopheles gambiae 1282023; Arabidopsis thaliana HDA19, HDA9, HDA6, HDA17, HDA7; Aspergillus nidulans FGSC A4 ANIA_03806, ANIA_04493; Bos taurus HDAC8, HDAC1, HDAC2; Caenorhabditis briggsae A0AAE9FA79; Caenorhabditis elegans hda-1, hda-3, hda-2; Candida albicans SC5314 RPD3; Canis lupus familiaris HDAC3; Danio rerio hdac3, hdac1; Drosophila melanogaster HDAC1, HDAC3; Eremothecium gossypii ATCC 10895 AGOS_AGR395W; Gallus gallus HDAC2, HDAC3, HDAC1; Leishmania major LMJF_21_0680; Macaca mulatta HDAC2, HDAC3; Monodelphis domestica HDAC2, F6Z5R3, F7D539; Mus musculus Hdac2, Hdac3, Hdac1, Hdac8; Mycosarcoma maydis UMAG_11308, UMAG_02065; Ornithorhynchus anatinus HDAC2; Oryza sativa Japonica Group Os08g0344100; Pan troglodytes HDAC3; Plasmodium falciparum 3D7 PF3D7_0925700; Rattus norvegicus Hdac1l, Hdac8; Saccharomyces cerevisiae S288C RPD3, HOS2; Schizosaccharomyces pombe 972h- phd1, clr6; Strongylocentrotus purpuratus HDAC1; Trypanosoma brucei brucei TREU927 Tb10.70.6220; Xenopus tropicalis hdac2, hdac3, hdac1
  Complex (Histone deacetylase/Transducin-like Enhance of Split 1-3) = complex of Histone deacetylase, Transducin-like Enhance of Split 1-3
Leads to: step 53

(53) State transition
Complex (TCF/Smad4) {active} → Complex (TCF/Smad4)
Takes place in: nucleus
Positive regulators: C-terminal Binding Protein | Complex (Histone deacetylase/Transducin-like Enhance of Split 1-3)
Where:
  Complex (TCF/Smad4) = complex of TCF, Smad4
  C-terminal Binding Protein: family of Homo sapiens CTBP2, CTBP1; Bos taurus CTBP1, CTBP2; Caenorhabditis elegans ctbp-1; Canis lupus familiaris CTBP1; Danio rerio ctbp1; Gallus gallus CTBP2, RCJMB04_22g9; Macaca mulatta CTBP1; Monodelphis domestica A0A5F8G8G0, F6VTH1; Mus musculus Ctbp2, Ctbp1; Pan troglodytes CTBP1; Rattus norvegicus Ctbp1, Ctbp2

(54) Heterodimer association
Kremen [plasma membrane] + Dickkopf → Complex (Dickkopf/Kremen) [plasma membrane]
Where:
  Kremen: family of Homo sapiens KREMEN2, KREMEN1; Macaca mulatta KREMEN1; Mus musculus Kremen1, Kremen2; Pan troglodytes KREMEN1; Rattus norvegicus Kremen2, Kremen1
  Complex (Dickkopf/Kremen) = complex of Dickkopf, Kremen

(55) State transition
Dishevelled → Dishevelled {active}
Takes place in: plasma membrane
Inhibitors (-): Naked | Dapper
Where:
  Naked: family of Homo sapiens NKD1, NKD2; Drosophila melanogaster nkd; Macaca mulatta NKD2; Mus musculus Nkd1, Nkd2; Pan troglodytes NKD2, NKD1; Rattus norvegicus Nkd2
  Dapper: family of Mus musculus Dact1; Rattus norvegicus Dact1; Xenopus tropicalis dact1

Genes (263): ACVR1B, ACVR1C, ANKRD6, ARID1A, ARR3, ARRB1, ARRB2, AXIN1, BCL9, BMPR1A, BMPR1B, BTRC, CDH1, CDH10, CDH11, CDH12, CDH13, CDH15, CDH16, CDH17, CDH18, CDH19, CDH2, CDH20, CDH22, CDH23, CDH24, CDH3, CDH4, CDH5, CDH6, CDH7, CDH8, CDH9, CDHR1, CDHR2, CELSR1, CELSR2, CELSR3, CER1, CHD1L, CREBBP, CSNK1A1, CSNK1A1L, CSNK1D, CSNK1E, CSNK1G2, CSNK1G3, CSNK2A2, CSNK2A3, CSNK2B, CTBP1, CTBP2, CTNNA1, CTNNA2, CTNNA3, CTNNAL1, CTNNB1, DACT1, DCHS1, DVL1, DVL2, DVL3, EP300, EP400, FAT1, FAT2, FAT3, FBXW11, FRZB, FSTL1, FZD1, FZD10, FZD2, FZD3, FZD4, FZD5, FZD6, FZD7, FZD8, FZD9, GNA11, GNA14, GNA15, GNAQ, GNB1, GNB2, GNB3, GNB4, GNG10, GNG12, GNG13, GNG2, GNG3, GNG4, GNG5, GNG7, GNG8, GSK3B, HDAC1, HDAC2, HDAC3, HDAC8, HELLS, HLTF, INO80, ITPR1, ITPR2, ITPR3, KREMEN1, KREMEN2, LEF1, LRP5, LRP6, MAP3K7, MAP3K7CL, NFATC1, NFATC2, NFATC3, NFATC4, NKD1, NKD2, NLK, PCDH1, PCDH10, PCDH11X, PCDH11Y, PCDH12, PCDH15, PCDH18, PCDH19, PCDH20, PCDH7, PCDH8, PCDH9, PCDHA1, PCDHA10, PCDHA11, PCDHA12, PCDHA13, PCDHA2, PCDHA3, PCDHA4, PCDHA5, PCDHA6, PCDHA7, PCDHA8, PCDHA9, PCDHAC1, PCDHAC2, PCDHB1, PCDHB10, PCDHB11, PCDHB12, PCDHB13, PCDHB14, PCDHB15, PCDHB16, PCDHB2, PCDHB3, PCDHB4, PCDHB5, PCDHB6, PCDHB7, PCDHB8, PCDHGA1, PCDHGA10, PCDHGA11, PCDHGA12, PCDHGA2, PCDHGA3, PCDHGA5, PCDHGA6, PCDHGA7, PCDHGA8, PCDHGB1, PCDHGB2, PCDHGB4, PCDHGB6, PCDHGB7, PCDHGC3, PCDHGC4, PCDHGC5, PLCB1, PLCB2, PLCB3, PLCB4, PPP2CA, PPP2CB, PPP2R5A, PPP2R5B, PPP2R5C, PPP2R5D, PPP2R5E, PPP3CA, PPP3CB, PPP3CC, PPP3R1, PPP3R2, PRKCA, PRKCB, PRKCD, PRKCE, PRKCG, PRKCH, PRKCI, PRKCQ, PRKCZ, PYGO1, PYGO2, SAG, SFRP1, SFRP2, SFRP4, SFRP5, SIAH1, SIAH2, SMAD1, SMAD4, SMAD5, SMARCA1, SMARCA2, SMARCA4, SMARCA5, SMARCAL1, SMARCB1, SMARCC1, SMARCC2, SMARCD1, SMARCD2, SMARCD3, SMARCE1, SRCAP, TBL1X, TBL1XR1, TBL1Y, TCF7L1, TCF7L2, TGFBR1, TLE1, TLE2, TLE3, TLE4, TLE6, WNT1, WNT10A, WNT10B, WNT11, WNT16, WNT2, WNT2B, WNT3, WNT3A, WNT4, WNT5A, WNT5B, WNT6, WNT7A, WNT7B, WNT8A, WNT8B, WNT9A, WNT9B